Pathway: tRNA-queuosine biosynthesis
Organism: Clostridium tetani (strain Massachusetts / E88)

Class: tRNA modification

Member: S-adenosylmethionine:tRNA ribosyltransferase-isomerase, gene queA (CTC_02210), UniProt Q891Z9, EC 2.4.99.17
  7-aminomethyl-7-carbaguanosine(34) in tRNA + S-adenosyl-L-methionine = epoxyqueuosine(34) in tRNA + adenine + L-methionine + 2 H(+) [RHEA:32155]
  Location: Cytoplasm
  Evidence for the pathway: by sequence model
Member: Queuine tRNA-ribosyltransferase, gene tgt (CTC_02209), UniProt Q892A0, EC 2.4.2.29
  7-aminomethyl-7-carbaguanine + guanosine(34) in tRNA = 7-aminomethyl-7-carbaguanosine(34) in tRNA + guanine [RHEA:24104]
  Cofactors: Zn(2+)
  Evidence for the pathway: by sequence model
